Candidate Homo sapiens genes, from OCR of the figure and alias matching: HMGB1, S100B, ETS1, JUN, NFAT5

Caption: Data from the current study and the study by were used to generate this figure. Green bubbles represent mRNAs and yellow bubbles denote proteins unless accompanied by an orange “P”, which indicates that data for phosphorylation of this protein is being considered. Arrows pointing up, down, or sideways denote increases, decreases, or no change (respectively) in mRNA, protein, or phosphorylation levels. Time course time points where the changes are observed are indicated in black text on top of the arrows describing the direction of the change.
Paper: Pro-inflammatory AGE-RAGE signaling is activated during arousal from hibernation in ground squirrel adipose. Samantha M. Logan, et al. PeerJ. 2018;6:e4911. PMC5991297, Figure 7
Pathway figure: Pro-inflammatory AGE-RAGE signaling is activated during arousal from hibernation in ground squirrel adipose
